Reaction: 1-16:1(9Z)-2-lysophosphatidylcholine (MNXM1091650) + Triacylglycerol (18:1(9Z)/16:0/16:1(9Z)) (MNXM1094215) = Phosphatidylcholine(16:1(9Z)/16:1(9Z)) (MNXM1093732) + 1,2-Diacyl-sn-glycerol (1-(9Z)-octadecenoyl,2-hexadecanoyl, 18:1(9Z)/16:0) (MNXM146745)
Not balanced or not checked.
Compounds:
- 1-16:1(9Z)-2-lysophosphatidylcholine (MNXM1091650; biggM:1agpc161)
- Triacylglycerol (18:1(9Z)/16:0/16:1(9Z)) (MNXM1094215; biggM:tag1819Z1601619Z)
- Phosphatidylcholine(16:1(9Z)/16:1(9Z)) (MNXM1093732; biggM:pc161)
- 1,2-Diacyl-sn-glycerol (1-(9Z)-octadecenoyl,2-hexadecanoyl, 18:1(9Z)/16:0) (MNXM146745; biggM:12dgr1819Z160)

The same reaction in each source database:
- BiGG: 1-16:1(9Z)-2-lysophosphatidylcholine + Triacylglycerol (18:1(9Z)/16:0/16:1(9Z)) = 1,2-Diacyl-sn-glycerol (1-(9Z)-octadecenoyl,2-hexadecanoyl, 18:1(9Z)/16:0) + Phosphatidylcholine(16:1(9Z)/16:1(9Z))

Names: Phospholipid: diacylglycerol acyltransferase (18:1(9Z)/16:0/16:1(9Z))

Source identifiers: BiGG PLDAGAT_OLE_PALM_HDE_PC_3_c
MetaNetX MNXR161838
